Kinetic measurements of one enzymatic reaction
Arabidopsis thaliana: NAD+ diphosphatase (EC 3.6.1.22), NUDT1 (Q9CA40). Source: Cloning and characterization of the first member of the Nudix family from Arabidopsis thaliana (PMID 12399474).
  forward direction; cofactor Mn2+; recombinant; pH 7, 37 °C; Vmax 1.033e-05 ± 1e-06 mol s^-1 g^-1, Km(NAD+) 0.00048 ± 6e-05 M, concentration(NAD+) 0.0001 to 0.003 M, kcat 0.19 s^-1, concentration(Mn2+) 0.005 M, concentration(unknown compound) 6.667e-08 to 6.667e-07 katal l^-1, kcat/Km(NAD+) 400 M^-1 s^-1
Bacillus methanolicus: NAD+ diphosphatase (EC 3.6.1.22).
  forward direction; recombinant; pH 9.5, 50 °C; kcat 3.9 s^-1, Vmax 0.0001767 mol s^-1 g^-1, Km(NAD+) 0.00828 M, kcat/Km(NAD+) 480 M^-1 s^-1, concentration(Mg2+) 0.01 M, concentration(NAD+) 0 to 0.012 M
Rattus norvegicus: nucleoside-triphosphate diphosphatase (EC 3.6.1.9).
  forward direction; rate law Michaelis-Menten; pH 7.6, 37 °C; Km(NAD+) 0.000312 M

Reaction: NAD+ + H2O <-> AMP + Nicotinamide nucleotide (SABIO-RK)